Pathway figure: NRF2 Activation Restores Disease Related Metabolic Deficiencies in Olfactory Neurosphere-Derived Cells from Patients with Sporadic Parkinson's Disease
Paper: NRF2 Activation Restores Disease Related Metabolic Deficiencies in Olfactory Neurosphere-Derived Cells from Patients with Sporadic Parkinson's Disease. Anthony L. Cook, et al. PLoS One. 2011;6(7):e21907. PMC3128624, F6
Automatic matches of the figure's words to Homo sapiens gene names (unchecked): MAFG, JUND, MAFF, FOS, DNAJB14, RELA, TP53
Automatic matches of the figure's words to Mus musculus gene names (unchecked): Mafg, Jund, Maff, Fos, Pd, Dnajb14, Rela

Caption: A. Graphical representation of the ‘NRF2-mediated oxidative stress response’ Ingenuity pathway annotation mRNA set indicating mRNAs either induced (red icons) or repressed (green icons) by L-SUL treatment. Three discrete clusters of mRNA expression level changes were able to be identified: i) PD-specific (blue shading), ii) Control hONS-specific (red shading) and iii) those common to both PD and Control hONS cultures (yellow shading). B. Graphical representation of the ‘PI3K / AKT signalling’ Ingenuity pathway annotation mRNA set indicating mRNAs either induced (red icons) or repressed (green icons) by L-SUL treatment. Three discrete clusters of mRNA expression level changes were able to be identified: i) PD-specific (blue shading), ii) Control hONS-specific (red shading) and iii) those common to both PD and Control hONS cultures (yellow shading).
